Pathway figure: Targeting Notch to Maximize Chemotherapeutic Benefits: Rationale, Advanced Strategies, and Future Perspectives
Paper: Targeting Notch to Maximize Chemotherapeutic Benefits: Rationale, Advanced Strategies, and Future Perspectives. Nadezda Zhdanovskaya, et al. Cancers (Basel). 2021 Oct;13(20):5106. PMC8533696, F3
Candidate Homo sapiens genes, from OCR of the figure and alias matching: BCL2, MCL1, HES1, DLL4, CDH1, HEY1, STAT3, NUMB

Caption: Schematic diagram of potential mechanisms mediating GSI effects on Notch-related cancer radioresistance. In glioblastoma, NIC sustains: CSC survival via the anti-apoptotic protein MCL1 (induced myeloid leukemia cell differentiation protein) and BCL2 (B-cell lymphoma 2) as well as via the pro-survival pathway PI3K/AKT; angiogenesis via VEGF (vascular endothelial growth factor) signaling that transforms stromal cells (SC) to endothelial cells (EC), and selecting the perivascular niche (PVN) cells. On the other hand, Notch1 knockdown stimulates the formation of cell-communicating network (tCN) inside the tumor. In colon cancer, HES1 counteracts the accumulation of DNA damage by sustaining DNA-PK (DNA-dependent protein kinase) implicated in DNA repair following exposure to radiation (hν), therefore sustaining CSC survival. In breast cancer, the Notch target genes HES1 and HEY1 are implicated in contrasting DNA damage accumulation, while NIC also mediates the inhibition of oncosuppressor protein E-Cadherin and the increase in CSC survival via unspecified mechanisms following exposure to hν. Additionally, radiation stimulates the IL-6/JAK/STAT3 axis that upregulates DLL4, Jagged1, and Notch2 expression that promote EMT. In NSCLC, NIC sustains CSC survival via HES1, MAPK (mitogen-activated protein kinase), and BCL2 upregulation and is implicated in the functional angiogenesis. In addition, HIF is associated with DLL4-related Notch stimulation, and radiation stimulates the NRF2/Notch axis that enhances EMT. Finally, in NSCLC, the combined GSI-radiation therapy results in Numb-dependent downregulation of Notch. “??” represents other unknown mechanisms which may be involved in Notch-dependent CSC survival.
